Drug: Cernitin pollen extract (JAN)
KEGG drug D04711
Also called: Cernilton; Cernilton (TN)

## Efficacy
- Antidysuria, Prostate diseases agent

## Classification
- Therapeutic category of drugs in Japan > 2  Agents affecting individual organs > 25  Urogenital and anal organ agents > 259  Miscellaneous > 2590  Miscellaneous

## Comment
- Therapeutic category: 2590
- Product: D04711<JP>

## Cross-references
- CAS: 8054-43-1
- PubChem: 17398147
